L-lysine biosynthesis via DAP pathway in Thermobifida fusca (strain YX)

Class: Amino-acid biosynthesis

Sub-pathway: (S)-tetrahydrodipicolinate from L-aspartate
Step 4 of 4: 4-hydroxy-tetrahydrodipicolinate reductase, gene dapB (Tfu_0786), UniProt Q47RU3, EC 1.17.1.8
  (S)-2,3,4,5-tetrahydrodipicolinate + NAD(+) + H2O = (2S,4S)-4-hydroxy-2,3,4,5-tetrahydrodipicolinate + NADH + H(+) [RHEA:35323]
  (S)-2,3,4,5-tetrahydrodipicolinate + NADP(+) + H2O = (2S,4S)-4-hydroxy-2,3,4,5-tetrahydrodipicolinate + NADPH + H(+) [RHEA:35331]
  Location: Cytoplasm
  Function: Catalyzes the conversion of 4-hydroxy-tetrahydrodipicolinate (HTPA) to tetrahydrodipicolinate.
  Evidence for the pathway: by sequence model

Sub-pathway: DL-2,6-diaminopimelate from LL-2,6-diaminopimelate
Step 1 of 1: Diaminopimelate epimerase, gene dapF (Tfu_0816), UniProt Q47RR3, EC 5.1.1.7
  (2S,6S)-2,6-diaminopimelate = meso-2,6-diaminopimelate [RHEA:15393]
  Location: Cytoplasm
  Function: Catalyzes the stereoinversion of LL-2,6-diaminopimelate (L,L-DAP) to meso-diaminopimelate (meso-DAP), a precursor of L-lysine and an essential component of the bacterial peptidoglycan.
  Evidence for the pathway: by sequence model
